Curated chemical-gene interactions, Comparative Toxicogenomics Database (part 15 of 21)
Organism: Rattus norvegicus

- the compound results in decreased catalase activity, in Prostate (PMID 28992620)
- [the compound results in increased abundance of Cadmium] which results in decreased catalase activity, in Testis (PMID 38841432)
- [[the compound results in increased abundance of Cadmium] which results in decreased catalase activity] which results in decreased activity of CAT protein, in Testis (PMID 32781062, 38841432)
- [[the compound results in increased abundance of Cadmium] which results in increased detection of oxidative stress] which results in decreased catalase activity, in Testis (PMID 32781062)
- [[[the compound results in increased abundance of Cadmium] which results in increased detection of oxidative stress] which results in decreased catalase activity] which results in decreased activity of CAT protein, in Testis (PMID 32781062)
- Curcumin inhibits the reaction [[[the compound results in increased abundance of Cadmium] which results in decreased catalase activity] which results in decreased activity of CAT protein], in Testis (PMID 38841432)
- Metformin inhibits the reaction [the compound results in decreased catalase activity], in Liver (PMID 38284084)
- taxifolin inhibits the reaction [the compound results in decreased catalase activity], in Liver (PMID 38284084)
- wogonin inhibits the reaction [[[the compound results in increased abundance of Cadmium] which results in decreased catalase activity] which results in decreased activity of CAT protein], in Testis (PMID 32781062)
- wogonin inhibits the reaction [[[[the compound results in increased abundance of Cadmium] which results in increased detection of oxidative stress] which results in decreased catalase activity] which results in decreased activity of CAT protein], in Testis (PMID 32781062)
- Acetylcysteine inhibits the reaction [[the compound results in increased abundance of Cadmium] which results in increased cell chemotaxis], in Liver, Cell Line (PMID 33188856)
- [the compound results in increased abundance of Cadmium] which results in increased cell chemotaxis, in Liver, Cell Line (PMID 33188856)
- Acetylcysteine inhibits the reaction [the compound results in increased cell death], in Cerebellum, Neurons, Cells, Cultured (PMID 29100878)
- ATG16L1 protein affects the reaction [the compound results in increased cell death], in Kidney, Mesangial Cells, Cells, Cultured (PMID 29218509)
- the compound results in increased cell death, in PC12 Cells (PMID 28390674, 28747609)
- the compound results in increased cell death, in Cerebellum, Neurons, Cells, Cultured (PMID 29100878)
- the compound results in increased cell death, in Kidney, Mesangial Cells, Cells, Cultured (PMID 29218509)
- the compound results in increased cell death, in Liver, Epithelial Cells, Cell Line (PMID 31077537)
- diallyl disulfide inhibits the reaction [the compound results in increased cell death], in Liver, Epithelial Cells, Cell Line (PMID 31077537)
- manganese chloride inhibits the reaction [the compound results in increased cell death], in Cerebellum, Neurons, Cells, Cultured (PMID 29100878)
- SENP3 protein promotes the reaction [the compound results in increased cell death], in PC12 Cells (PMID 28747609)
- zinc chloride affects the reaction [the compound results in increased cell death], in PC12 Cells (PMID 28390674)
- Acetylcysteine inhibits the reaction [the compound affects cell population proliferation], in Kidney (PMID 36493885)
- Acetylcysteine inhibits the reaction [the compound results in decreased cell population proliferation], in Lung, Epithelial Cells, Cell Line (PMID 9152014)
- Acetylcysteine inhibits the reaction [the compound results in decreased cell population proliferation], in Pancreas, Epithelial Cells, Cell Line (PMID 23405080)
- ATG16L1 protein affects the reaction [the compound results in decreased cell population proliferation], in Kidney, Mesangial Cells, Cells, Cultured (PMID 29218509)
- Buthionine Sulfoximine promotes the reaction [the compound results in decreased cell population proliferation], in Lung, Epithelial Cells, Cell Line (PMID 9152014)
- the compound affects cell population proliferation, in Kidney (PMID 36493885)
- the compound results in decreased cell population proliferation, in Mesangial Cells, Cells, Cultured (PMID 25106854)
- the compound results in decreased cell population proliferation, in Lymphocytes (PMID 25446329)
- the compound results in decreased cell population proliferation, in Lung, Epithelial Cells, Cell Line (PMID 9152014)
- the compound results in decreased cell population proliferation, in Pancreas, Epithelial Cells, Cell Line (PMID 23405080)
- the compound results in decreased cell population proliferation, in PC12 Cells (PMID 24111524)
- the compound results in decreased cell population proliferation, in Kidney, Mesangial Cells, Cells, Cultured (PMID 29218509)
- [the compound results in increased abundance of Cadmium] which results in decreased cell population proliferation, in Islets of Langerhans (PMID 38712533)
- [the compound results in increased abundance of Cadmium] which results in decreased cell population proliferation, in Spermatozoa (PMID 32781062)
- the compound results in increased cell population proliferation, in Neutrophils (PMID 25446329)
- the compound results in increased cell population proliferation, in Blood, Leukocytes (PMID 25446329)
- celastrol inhibits the reaction [the compound results in decreased cell population proliferation], in PC12 Cells (PMID 24111524)
- celastrol promotes the reaction [PTEN protein inhibits the reaction [the compound results in decreased cell population proliferation]], in PC12 Cells (PMID 24111524)
- JUN mutant form inhibits the reaction [the compound results in decreased cell population proliferation], in PC12 Cells (PMID 24111524)
- JUN mutant form promotes the reaction [celastrol inhibits the reaction [the compound results in decreased cell population proliferation]], in PC12 Cells (PMID 24111524)
- KN 93 inhibits the reaction [the compound results in decreased cell population proliferation], in Mesangial Cells, Cells, Cultured (PMID 25106854)
- PTEN protein inhibits the reaction [the compound results in decreased cell population proliferation], in PC12 Cells (PMID 24111524)
- pyrazolanthrone inhibits the reaction [the compound results in decreased cell population proliferation], in Pancreas, Epithelial Cells, Cell Line (PMID 23405080)
- pyrazolanthrone inhibits the reaction [the compound results in decreased cell population proliferation], in PC12 Cells (PMID 24111524)
- pyrazolanthrone promotes the reaction [celastrol inhibits the reaction [the compound results in decreased cell population proliferation]], in PC12 Cells (PMID 24111524)
- Resveratrol inhibits the reaction [the compound affects cell population proliferation], in Kidney (PMID 36493885)
- U 0126 inhibits the reaction [the compound results in decreased cell population proliferation], in PC12 Cells (PMID 24111524)
- wogonin inhibits the reaction [[the compound results in increased abundance of Cadmium] which results in decreased cell population proliferation], in Spermatozoa (PMID 32781062)
- the compound affects cell redox homeostasis, in Aorta (PMID 32738273)
- the compound affects cell redox homeostasis, in Mesenteric Arteries (PMID 32738273)
- [the compound affects cell redox homeostasis] which results in increased abundance of Antioxidants, in Aorta (PMID 32738273)
- [the compound affects cell redox homeostasis] which results in increased abundance of Antioxidants, in Mesenteric Arteries (PMID 32738273)
- the compound results in decreased cell redox homeostasis, in Cerebellum (PMID 30506660)
- the compound results in decreased cell redox homeostasis, in Prostate (PMID 28992620)
- [the compound results in increased abundance of Cadmium] which results in decreased cell redox homeostasis, in Kidney (PMID 37244046)
- Cholecalciferol inhibits the reaction [[the compound results in increased abundance of Cadmium] which results in decreased cell redox homeostasis], in Kidney (PMID 37244046)
- Qing Ye Dan inhibits the reaction [the compound results in decreased cell redox homeostasis], in Prostate (PMID 28992620)
- [the compound results in increased abundance of Cadmium] which affects cellular calcium ion homeostasis, in Fetus, Osteoblasts, Cells, Cultured, Intracellular Space (PMID 32599263)
- [the compound results in increased abundance of Cadmium] which affects cellular calcium ion homeostasis, in Erythrocytes (PMID 26089033)
- [[the compound results in increased abundance of Cadmium] which affects cellular calcium ion homeostasis] which results in increased abundance of Calcium, in Erythrocytes (PMID 26089033)
- CASR protein affects the reaction [[the compound results in increased abundance of Cadmium] which affects cellular calcium ion homeostasis], in Fetus, Osteoblasts, Cells, Cultured, Intracellular Space (PMID 32599263)
- Grape Seed Proanthocyanidins inhibits the reaction [[[the compound results in increased abundance of Cadmium] which affects cellular calcium ion homeostasis] which results in increased abundance of Calcium], in Erythrocytes (PMID 26089033)
- [the compound results in increased abundance of Cadmium] which affects cellular iron ion homeostasis, in Erythrocytes (PMID 26089033)
- [[the compound results in increased abundance of Cadmium] which affects cellular iron ion homeostasis] which results in increased abundance of Iron, in Erythrocytes (PMID 26089033)
- Grape Seed Proanthocyanidins inhibits the reaction [[[the compound results in increased abundance of Cadmium] which affects cellular iron ion homeostasis] which results in increased abundance of Iron], in Erythrocytes (PMID 26089033)
- the compound results in increased cellular lipid catabolic process, in Kidney (PMID 23750309)
- Telmisartan inhibits the reaction [the compound results in increased cellular lipid catabolic process], in Kidney (PMID 23750309)
- 1,2-bis(2-aminophenoxy)ethane N,N,N',N'-tetraacetic acid acetoxymethyl ester inhibits the reaction [[the compound results in increased abundance of Cadmium] which results in decreased cellular metabolic process], in Cerebral Cortex, Neurons, Cells, Cultured (PMID 33617915)
- 2-(4-morpholinyl)-8-phenyl-4H-1-benzopyran-4-one inhibits the reaction [Resveratrol inhibits the reaction [the compound results in decreased cellular metabolic process]], in Hippocampus, Neurons, Cells, Cultured (PMID 31433112)
- 4-phenylbutyric acid inhibits the reaction [[the compound results in increased abundance of Cadmium] which results in decreased cellular metabolic process], in Liver, Cell Line, Transformed (PMID 38001299)
- 6-chloro-2,3,4,9-tetrahydro-1H-carbazole-1-carboxamide inhibits the reaction [Resveratrol inhibits the reaction [the compound results in decreased cellular metabolic process]], in Hippocampus, Neurons, Cells, Cultured (PMID 31433112)
- AKT activator SC79 inhibits the reaction [gamma-glutamylcysteine inhibits the reaction [[the compound results in increased abundance of Cadmium] which results in decreased cellular metabolic process]], in PC12 Cells (PMID 34767868)
- Anisomycin inhibits the reaction [gamma-glutamylcysteine inhibits the reaction [[the compound results in increased abundance of Cadmium] which results in decreased cellular metabolic process]], in PC12 Cells (PMID 34767868)
- the compound results in decreased cellular metabolic process, in Hippocampus, Neurons, Cells, Cultured (PMID 31433112)
- [the compound results in increased abundance of Cadmium] which results in decreased cellular metabolic process, in Fetus, Skull, Osteoblasts, Cells, Cultured (PMID 33031904)
- [the compound results in increased abundance of Cadmium] which results in decreased cellular metabolic process, in Cerebral Cortex, Neurons, Cells, Cultured (PMID 33617915)
- [the compound results in increased abundance of Cadmium] which results in decreased cellular metabolic process, in Kidney Tubules, Proximal, Epithelial Cells, Cell Line (PMID 29298499)
- [the compound results in increased abundance of Cadmium] which results in decreased cellular metabolic process, in Kidney, Epithelial Cells, Cell Line (PMID 34695510)
- [the compound results in increased abundance of Cadmium] which results in decreased cellular metabolic process, in PC12 Cells (PMID 34558789, 34767868, 36527706)
- [the compound results in increased abundance of Cadmium] which results in decreased cellular metabolic process, in Fetus, Cerebral Cortex, Neurons, Cells, Cultured (PMID 36527706)
- [the compound results in increased abundance of Cadmium] which results in decreased cellular metabolic process, in Liver, Cell Line, Transformed (PMID 38001299)
- [the compound results in increased abundance of Cadmium] which results in increased cellular metabolic process, in Liver, Cell Line (PMID 33188856)
- [[the compound results in increased abundance of Cadmium] which results in increased cellular metabolic process] which results in decreased susceptibility to Etoposide, in Liver, Cell Line (PMID 33188856)
- [[the compound results in increased abundance of Cadmium] which results in increased cellular metabolic process] which results in decreased susceptibility to Paclitaxel, in Liver, Cell Line (PMID 33188856)
- dorsomorphin inhibits the reaction [Resveratrol inhibits the reaction [the compound results in decreased cellular metabolic process]], in Hippocampus, Neurons, Cells, Cultured (PMID 31433112)
- gamma-glutamylcysteine inhibits the reaction [[the compound results in increased abundance of Cadmium] which results in decreased cellular metabolic process], in PC12 Cells (PMID 34767868)
- isoquercitrin inhibits the reaction [[the compound results in increased abundance of Cadmium] which results in decreased cellular metabolic process], in Liver, Cell Line, Transformed (PMID 38001299)
- MIR34A mRNA affects the reaction [[the compound results in increased abundance of Cadmium] which results in decreased cellular metabolic process], in PC12 Cells (PMID 34558789)
- NFE2L2 protein affects the reaction [[the compound results in increased abundance of Cadmium] which results in decreased cellular metabolic process], in Kidney, Epithelial Cells, Cell Line (PMID 34695510)
- pifithrin inhibits the reaction [[the compound results in increased abundance of Cadmium] which results in decreased cellular metabolic process], in Fetus, Skull, Osteoblasts, Cells, Cultured (PMID 33031904)
- Resveratrol inhibits the reaction [the compound results in decreased cellular metabolic process], in Hippocampus, Neurons, Cells, Cultured (PMID 31433112)
- SRT1720 inhibits the reaction [[the compound results in increased abundance of Cadmium] which results in decreased cellular metabolic process], in Fetus, Cerebral Cortex, Neurons, Cells, Cultured (PMID 36527706)
- SRT1720 inhibits the reaction [[the compound results in increased abundance of Cadmium] which results in decreased cellular metabolic process], in PC12 Cells (PMID 36527706)
- the compound results in decreased cellular nitric oxide homeostasis, in Prostate (PMID 28992620)
- Qing Ye Dan inhibits the reaction [the compound results in decreased cellular nitric oxide homeostasis], in Prostate (PMID 28992620)
- the compound results in decreased cellular respiration, in Brain, Mitochondria (PMID 30973085)
- Rutin inhibits the reaction [the compound results in decreased cellular respiration], in Brain, Mitochondria (PMID 30973085)
- Acetylcysteine inhibits the reaction [[[the compound results in increased abundance of Cadmium] which results in increased cellular response to DNA damage stimulus] which results in increased phosphorylation of H2AX protein], in Fetus, Skull, Osteoblasts, Cells, Cultured (PMID 33031904)
- Acetylcysteine inhibits the reaction [the compound results in increased cellular response to DNA damage stimulus], in Pancreas, Epithelial Cells, Cell Line (PMID 23405080)
- [the compound results in increased abundance of Cadmium] which results in increased cellular response to DNA damage stimulus, in Fetus, Skull, Osteoblasts, Cells, Cultured (PMID 33031904)
- [[the compound results in increased abundance of Cadmium] which results in increased cellular response to DNA damage stimulus] which results in increased phosphorylation of H2AX protein, in Fetus, Skull, Osteoblasts, Cells, Cultured (PMID 33031904)
- the compound results in increased cellular response to DNA damage stimulus, in Brain, Cell Line, Tumor (PMID 9822662)
- the compound results in increased cellular response to DNA damage stimulus, in Testis, Leydig Cells, Cell Line (PMID 7871536)
- the compound results in increased cellular response to DNA damage stimulus, in Liver, Cell Line (PMID 8301701)
- the compound results in increased cellular response to DNA damage stimulus, in Pancreas, Epithelial Cells, Cell Line (PMID 23405080)
- the compound results in increased cellular response to stress, in Lung, Epithelial Cells, Cells, Cultured (PMID 9559875)
- Acetylcysteine inhibits the reaction [the compound results in increased cellular senescence], in Kidney (PMID 36493885)
- the compound results in increased cellular senescence, in Kidney (PMID 36493885)
- Resveratrol inhibits the reaction [the compound results in increased cellular senescence], in Kidney (PMID 36493885)
- [sodium arsenite co-treated with lead acetate co-treated with the compound] results in decreased central nervous system myelin maintenance, in Corpus Callosum (PMID 23680456)
- [sodium arsenite co-treated with lead acetate co-treated with the compound] results in decreased central nervous system myelin maintenance, in Optic Nerve (PMID 23680456)
- [[the compound co-treated with Cadmium] affects cholesterol metabolic process] which results in decreased abundance of Cholesterol, HDL, in Serum (PMID 36718047)
- [[the compound co-treated with Cadmium] affects cholesterol metabolic process] which results in increased abundance of Cholesterol, in Serum (PMID 36718047)
- [[the compound co-treated with Cadmium] affects cholesterol metabolic process] which results in increased abundance of Cholesterol, LDL, in Serum (PMID 36718047)
- [the compound results in increased abundance of Cadmium] which affects cholesterol metabolic process, in Serum (PMID 33280922, 36718047)
- [the compound results in increased abundance of Cadmium] which affects cholesterol metabolic process, in Leydig Cells, Cell Line, Tumor (PMID 35121256)
- [[the compound results in increased abundance of Cadmium] which affects cholesterol metabolic process] which results in decreased abundance of Cholesterol, in Leydig Cells, Cell Line, Tumor (PMID 35121256)
- [[the compound results in increased abundance of Cadmium] which affects cholesterol metabolic process] which results in decreased abundance of Cholesterol, HDL, in Serum (PMID 33280922)
- [[the compound results in increased abundance of Cadmium] which affects cholesterol metabolic process] which results in increased abundance of Cholesterol, in Serum (PMID 33280922)
- [[the compound results in increased abundance of Cadmium] which affects cholesterol metabolic process] which results in increased abundance of Cholesterol, LDL, in Serum (PMID 33280922)
- [[the compound results in increased abundance of Cadmium] which affects cholesterol metabolic process] which results in increased abundance of Cholesterol, VLDL, in Serum (PMID 33280922)
- CORO1A protein affects the reaction [[[the compound results in increased abundance of Cadmium] which affects cholesterol metabolic process] which results in decreased abundance of Cholesterol], in Leydig Cells, Cell Line, Tumor (PMID 35121256)
- dendropanoxide inhibits the reaction [[[the compound co-treated with Cadmium] affects cholesterol metabolic process] which results in increased abundance of Cholesterol], in Serum (PMID 36718047)
- dendropanoxide inhibits the reaction [[[the compound co-treated with Cadmium] affects cholesterol metabolic process] which results in increased abundance of Cholesterol, LDL], in Serum (PMID 36718047)
- Silymarin inhibits the reaction [[[the compound co-treated with Cadmium] affects cholesterol metabolic process] which results in decreased abundance of Cholesterol, HDL], in Serum (PMID 36718047)
- Silymarin inhibits the reaction [[[the compound co-treated with Cadmium] affects cholesterol metabolic process] which results in increased abundance of Cholesterol], in Serum (PMID 36718047)
- Silymarin inhibits the reaction [[[the compound co-treated with Cadmium] affects cholesterol metabolic process] which results in increased abundance of Cholesterol, LDL], in Serum (PMID 36718047)
- the compound affects circadian regulation of gene expression, in Pituitary Gland (PMID 23085516)
- Melatonin inhibits the reaction [the compound affects circadian regulation of gene expression], in Pituitary Gland (PMID 23085516)
- [the compound results in increased abundance of Cadmium] which affects collagen fibril organization, in Ovary (PMID 33280922)
- [the compound results in increased abundance of Cadmium] which affects collagen fibril organization, in Uterus (PMID 33280922)
- [the compound results in increased abundance of Cadmium] which results in increased collagen fibril organization, in Adipose Tissue, White (PMID 38712533)
- [the compound results in increased abundance of Cadmium] which results in increased collagen fibril organization, in Liver (PMID 38712533)
- [the compound results in increased abundance of Cadmium] which results in increased collagen fibril organization, in Pancreas (PMID 38712533)
- [the compound results in increased abundance of Cadmium] which results in increased collagen fibril organization, in Thyroid Gland (PMID 38712533)
- [the compound results in increased abundance of Cadmium] which results in increased corticosterone secretion, in Fetus, Serum (PMID 35384129)
- [the compound results in increased abundance of Cadmium] which results in increased corticosterone secretion, in Serum (PMID 35384129)
- [the compound results in increased corticosterone secretion] which results in increased abundance of Corticosterone, in Serum (PMID 37972751)
- [Sodium Selenite results in increased abundance of Selenium] inhibits the reaction [[the compound results in increased abundance of Cadmium] which results in increased corticosterone secretion], in Fetus, Serum (PMID 35384129)
- [Sodium Selenite results in increased abundance of Selenium] inhibits the reaction [[the compound results in increased abundance of Cadmium] which results in increased corticosterone secretion], in Serum (PMID 35384129)
- [the compound results in increased abundance of Cadmium] which results in increased creatine kinase activity, in Muscle, Skeletal (PMID 38712533)
- [the compound co-treated with lead acetate co-treated with manganese chloride] results in increased creatinine catabolic process, in Serum (PMID 27599793)
- the compound results in increased creatinine catabolic process, in Serum (PMID 27599793)
- the compound affects creatinine metabolic process, in Serum (PMID 21284339, 29421648, 33127495)
- the compound affects creatinine metabolic process, in Urine (PMID 21284339)
- the compound affects creatinine metabolic process, in Amniotic Fluid (PMID 26815315)
- the compound affects creatinine metabolic process, in Fetus, Plasma (PMID 26815315)
- [the compound affects creatinine metabolic process] which results in increased abundance of Creatinine, in Serum (PMID 33127495)
- the compound results in decreased creatinine metabolic process, in Plasma (PMID 32738273)
- the compound results in decreased creatinine metabolic process, in Serum (PMID 35122928)
- [the compound results in decreased creatinine metabolic process] which results in increased abundance of Creatinine, in Plasma (PMID 32738273)
- [the compound results in decreased creatinine metabolic process] which results in increased abundance of Creatinine, in Serum (PMID 35122928)
- [the compound results in increased abundance of Cadmium] which affects creatinine metabolic process, in Serum (PMID 31639282, 35384154)
- [[the compound results in increased abundance of Cadmium] which affects creatinine metabolic process] which results in increased abundance of Creatinine, in Serum (PMID 31639282, 35384154)
- the compound results in increased creatinine metabolic process, in Serum (PMID 29286200)
- [the compound results in increased creatinine metabolic process] which results in increased abundance of Creatinine, in Serum (PMID 29286200)
- Curcumin inhibits the reaction [the compound affects creatinine metabolic process], in Serum (PMID 29421648)
- Fatty Acids, Omega-3 inhibits the reaction [[[[nickel chloride results in increased abundance of Nickel] co-treated with [the compound results in increased abundance of Cadmium]] affects creatinine metabolic process] which results in increased abundance of Creatinine], in Serum (PMID 31639282)
- galangin inhibits the reaction [[[the compound results in increased abundance of Cadmium] which affects creatinine metabolic process] which results in increased abundance of Creatinine], in Serum (PMID 35384154)
- [[nickel chloride results in increased abundance of Nickel] co-treated with [the compound results in increased abundance of Cadmium]] affects creatinine metabolic process, in Serum (PMID 31639282)
- [[[nickel chloride results in increased abundance of Nickel] co-treated with [the compound results in increased abundance of Cadmium]] affects creatinine metabolic process] which results in increased abundance of Creatinine, in Serum (PMID 31639282)
- Quercetin inhibits the reaction [the compound affects creatinine metabolic process], in Serum (PMID 21284339)
- Quercetin inhibits the reaction [the compound affects creatinine metabolic process], in Urine (PMID 21284339)
- [Vitamin E co-treated with Ascorbic Acid co-treated with Quercetin] inhibits the reaction [the compound affects creatinine metabolic process], in Serum (PMID 21284339)
- [Vitamin E co-treated with Ascorbic Acid co-treated with Quercetin] inhibits the reaction [the compound affects creatinine metabolic process], in Urine (PMID 21284339)
- the compound results in decreased cytochrome-c oxidase activity, in Frontal Lobe, Mitochondria (PMID 27389774)
- the compound results in decreased cytochrome-c oxidase activity, in Hippocampus, Mitochondria (PMID 27389774)
- Quercetin inhibits the reaction [the compound results in decreased cytochrome-c oxidase activity], in Frontal Lobe, Mitochondria (PMID 27389774)
- Quercetin inhibits the reaction [the compound results in decreased cytochrome-c oxidase activity], in Hippocampus, Mitochondria (PMID 27389774)
- Acetylcysteine inhibits the reaction [[[the compound results in increased abundance of Cadmium] which affects detection of oxidative stress] which results in increased abundance of Malondialdehyde], in PC12 Cells (PMID 34767868)
- agomelatine inhibits the reaction [[[the compound results in increased abundance of Cadmium] which results in increased detection of oxidative stress] which results in decreased abundance of Glutathione], in Lung (PMID 37819390)
- agomelatine inhibits the reaction [[[the compound results in increased abundance of Cadmium] which results in increased detection of oxidative stress] which results in increased abundance of Malondialdehyde], in Lung (PMID 37819390)
- agomelatine inhibits the reaction [[[the compound results in increased abundance of Cadmium] which results in increased detection of oxidative stress] which results in increased abundance of Reactive Oxygen Species], in Lung (PMID 37819390)
- agomelatine inhibits the reaction [[[the compound results in increased abundance of Cadmium] which results in increased detection of oxidative stress] which results in increased expression of CYBB mRNA], in Lung (PMID 37819390)
- [the compound results in increased abundance of Cadmium] which affects detection of oxidative stress, in PC12 Cells (PMID 34767868)
- [the compound results in increased abundance of Cadmium] which affects detection of oxidative stress, in Ovary (PMID 33280922)
- [the compound results in increased abundance of Cadmium] which affects detection of oxidative stress, in Uterus (PMID 33280922)
- [[the compound results in increased abundance of Cadmium] which affects detection of oxidative stress] which results in decreased abundance of Glutathione, in Ovary (PMID 33280922)
- [[the compound results in increased abundance of Cadmium] which affects detection of oxidative stress] which results in increased abundance of Malondialdehyde, in PC12 Cells (PMID 34767868)
- [[the compound results in increased abundance of Cadmium] which affects detection of oxidative stress] which results in increased abundance of Reactive Oxygen Species, in Ovary (PMID 33280922)
- [[the compound results in increased abundance of Cadmium] which affects detection of oxidative stress] which results in increased abundance of Reactive Oxygen Species, in Uterus (PMID 33280922)
- [the compound results in increased abundance of Cadmium] which results in increased detection of oxidative stress, in Kidney (PMID 35384154)
- [the compound results in increased abundance of Cadmium] which results in increased detection of oxidative stress, in Lung (PMID 37819390)
- [the compound results in increased abundance of Cadmium] which results in increased detection of oxidative stress, in PC12 Cells (PMID 36527706)
- [the compound results in increased abundance of Cadmium] which results in increased detection of oxidative stress, in Fetus, Cerebral Cortex, Neurons, Cells, Cultured (PMID 36527706)
- [the compound results in increased abundance of Cadmium] which results in increased detection of oxidative stress, in Erythrocytes, Membranes (PMID 26089033)
- [the compound results in increased abundance of Cadmium] which results in increased detection of oxidative stress, in Serum (PMID 29527696, 38712533)

Compound: Cadmium Chloride (MeSH D019256)
